ENY2 (enhancer of yellow 2 homolog (Drosophila))
Signalling relations curated in SPIKE. Organism: Homo sapiens.

Interacts with: MCM3AP (IP) [PMID 16169070]